EC 4.2.99.18: DNA-(apurinic or apyrimidinic site) lyase (BRENDA) (part 8 of 21)
Reaction: the C-O-P bond 3' to the apurinic or apyrimidinic site in DNA is broken by a beta-elimination reaction, leaving a 3'-terminal unsaturated sugar and a product with a terminal 5'-phosphate

Inhibitors (-):
- 5-OH-C paired with adenine was poorly repaired with increasing Mg2+ concentrations, no incision of 5-OH-C opposite adenine above 15 mM Mg2+; Homo sapiens [Eide 2001]
- APE1 silencing via siRNA transfection inhibits both the nuclear and cytoplasmic expression of APE1; Homo sapiens [Yuk 2008]
- analysis of enzyme activity and kinetics with DNA substrates comprising duplexes of deoxyribonucleotides with one 5'-dangling end that contain a fluorescent 2-aminopurine residue at the 1st, 2nd, 4th, or 6th position from the 3'-end of the short oligonucleotide. The impact of the 3'-end nucleotide, which contains mismatched, undamaged bases or modified bases as well as an abasic site or phosphate group, on the efficiency of 3'-5'-exonuclease activity is determined; Homo sapiens [Kuznetsova 2018a]
- association of APE1 with undamaged DNA reduces effective concentration of the enzyme and subsequently decreases APE1-catalyzed cleavage rates on long DNA substrates; Homo sapiens [Kladova 2018]
- bis-naphthalene macrocycles, which bind with high affinity and selectivity to abasic sites in DNA, efficiently inhibit their cleavage by APE1 (IC50 value is 55-60 nM in the kinetic assay with a model THF substrate). Substrate masking by non-covalent abasic-site ligands is an efficient strategy for inhibition of APE1. Inhibition of abasic site-specific endonuclease activity of nuclear extracts and gel-based assays for APE1 inhibition; Homo sapiens [Kotera 2015]
- enzyme is inhibited by the product of its DNA N-glycosylase activity directed against Tg:G, the AP:G site, but not inhibited by the AP:A site arising from release of Tg from Tg:A; Homo sapiens [Marenstein 2003]
- exposing neuronal cultures to Api1 small interfering RNA significantly reduces the expression of Api1; Rattus norvegicus [Jiang 2008]
- hiolactomycin and methyl 3,4-dephostatin have no effect on total AP site cleavage activity; Homo sapiens [Simeonov 2009]
- identification of small molecule inhibitors against APE1/Ref-1 activities, structures and activities of APE1/Ref-1 inhibitors, that target both DNA repair and redox activities, molecular docking, overview; Homo sapiens [Laev 2017]
- in contrast to activity against abasic sites in souble-stranded DNA the enzyme does not display product inhibition when acting on absic sites in single-stranded DNA; Homo sapiens [Marenstein 2004]
- inhibition at high ionic strength, factor 5 at 500 mM; Rattus norvegicus [Thibodeau 1980a]
- methoxyamine binds to and occludes abasic sites in DNA and thereby inhibits Ape1/Ref-1-mediated DNA repair; Homo sapiens [Curtis 2009]
- no inhibition by N-ethylmaleimide; Escherichia coli [Katcher 1983]
- preparation of modified oligonucleotide derivatives as unreactive substrate analogues of human apurinic/apyrimidinic endonuclease APE1 for rational design of enzyme inhibitors or as potential APE1 inhibitors themselves. The 3'-terminal internucleotide phosphate group is chemically modified by the replacement of its oxygen atom by either a sulphur or a Tmg group to make the phosphate resistant to the exonuclease activity of the enzyme. Instead of the natural AP-site, the oligonucleotides incorporate its chemically stable analogue (2R,3S)-2-(hydroxymethyl)-3-hydroxytetrahydrofuran (F-site). It is known that such a substitution scarcely affects the activity of APE1. Structure of the F-site and chemical modifications of the phosphate group on its 5'-side that are resistant to APE1 hydrolysis, overview. The endonuclease activity of APE1 is considerably retarded for DNA duplexes containing phosphate modifications on the 5'-side of the F-site. But analysis of the products of chain scission of those duplexes reveals that some 3'-5'-exonuclease reaction, that removes the 3'-terminal nucleotide, also occurs. To suppress the removal of the 3'-terminal nucleotide from the model oligonucleotides, their 3'-terminal internucleotide phosphate group is modified. The tetramethyl phosphoryl guanidine group (Tmg) is employed as a nuclease-resistant phosphate group isostere. It is observed that such a modification blocks 3'-5'-exonuclease activity of APE1 for more than 12 h; Homo sapiens [Kuznetsov 2016]
- the cleavage of single-stranded DNA with an AP site does not depend on the presence of DNA glycosylases, and it is not inhibited by the reaction product. Replacement of tetrahydrofuran with a positively charged analogue pyrrolidine decreases endonuclease activity of the APE1 21fold and the DNA binding activity by 4fold. Endonuclease activity on DNA with an tetrahydrofuran residue decreases 7300fold in 4 mM EDTA in comparison with the activity in the presence of 10 mM Mg2+, and the activity decreases only 20-30fold on DNA containing ethane and propanediol in the center of the strand instead of an AP site; Homo sapiens [Dyrkheeva 2016]
- the enzyme activity of apurinic/apyrimidinic endonuclease is blocked by APE-specific siRNAs; Homo sapiens [Yang 2007, OHara 2006]
- the enzyme is a promising target for the development of small-molecule inhibitors to be used in combination with anticancer agents, structure-based virtual library screening study based on compounds molecular docking analysis, overview. Compounds 5-(acetylamino)-2-[2-(4-isothiocyanato-3-sulfophenyl)ethenyl] benzenesulfonic acid, 6-amino-4-hydroxy-5-[(4-nitro-2-sulfophenyl)azo]-2-naphtalenesulfonic acid, and 6-amino-5-[(4-amino-2-sulfophenyl)azo]-4-hydroxy-2-naphtalenesulfonic acid appear to be important scaffolds for the design of novel APE1 inhibitors. Docking study uses the APE1 enzyme crystal structure, PDB ID 1BIX. All assayed molecules fit well within the APE1-binding site, occupying the pocket defined by the amino acids Asp70, Glu96, Arg177, His309, Asp210, Asn212, Trp280, Phe266, and Leu282. Evaluation of the cytotoxicity of potential APE1 inhibitors in MCF10A cells; Homo sapiens [Guerreiro 2016]
- the presence within the G quadruplex DNA structure of an abasic site decreases the efficiency of human AP endonuclease activity. This effect is mostly the result of a decreased enzymatic activity and not of decreased binding of the enzyme to the damaged site; Homo sapiens [Broxson 2014]
- (1E,6E)-1,7-bis(4-hydroxy-3-methoxyphenyl)hepta-1,6-diene-3,5-dione; Homo sapiens [Laev 2017]
- (2E)-2-(3,4-dihydroxybenzoyl)-3-(3,4-dihydroxyphenyl)prop-2-enenitrile; Homo sapiens [Laev 2017]
- (2E)-2-[(3-bromo-1,4-dioxo-1,4-dihydronaphthalen-2-yl)methylidene]-4-methoxybutanoic acid; Homo sapiens [Laev 2017]
- (2E)-2-[(3-chloro-1,4-dioxo-1,4-dihydronaphthalen-2-yl)methylidene]-4-methoxybutanoic acid; Homo sapiens [Laev 2017]
- (2E)-2-[(4,5-dimethoxy-2-methyl-3,6-dioxocyclohexa-1,4-dien-1-yl)methylidene]-N-methoxydodecanamide (i.e. E3330-amide); Homo sapiens [Laev 2017]
- (2E)-2-[(4,5-dimethoxy-2-methyl-3,6-dioxocyclohexa-1,4-dien-1-yl)methylidene]dodecanoic acid (i.e. E3330); Homo sapiens [Laev 2017]
- (2E)-2-methyl-3-[3-(methylsulfanyl)-1,4-dioxo-1,4-dihydronaphthalen-2-yl]prop-2-enoic acid; Homo sapiens [Laev 2017]
- (2E)-3-(1,4-dioxo-1,4-dihydronaphthalen-2-yl)-2-methylprop-2-enoic acid; Homo sapiens [Laev 2017]
- (2E)-3-(2-chloro-4,5-dimethoxy-3,6-dioxocyclohexa-1,4-dien-1-yl)-2-methylprop-2-enoic acid; Homo sapiens [Laev 2017]
- (2E)-3-(3-bromo-1,4-dioxo-1,4-dihydronaphthalen-2-yl)-2-methylprop-2-enoic acid; Homo sapiens [Laev 2017]
- (2E)-3-(3-chloro-1,4-dioxo-1,4-dihydronaphthalen-2-yl)-2-methylprop-2-enoic acid; Homo sapiens [Laev 2017]
- (2E)-3-(3-chloro-1,4-dioxo-1,4-dihydronaphthalen-2-yl)-N-(2-hydroxyethyl)-2-methylprop-2-enamide; Homo sapiens [Laev 2017]
- (2E)-3-(3-methoxy-1,4-dioxo-1,4-dihydronaphthalen-2-yl)-2-methylprop-2-enoic acid; Homo sapiens [Laev 2017]
- (2E)-3-[3-[dihydroxy(oxido)-lambda5-stibanyl]phenyl]prop-2-enoic acid; Homo sapiens [Laev 2017]
- (2R)-1-(1-benzofuran-2-yl)-2-(1,3-benzothiazol-2-yl)-2-hydroxyethanone; Homo sapiens [Laev 2017]
- (3-chloro-1-benzothiophen-2-yl)[(2Z)-2-[(2-chlorophenyl)imino]-4-methylidene-3-thia-1-azaspiro[4.5]dec-1-yl]methanone; Homo sapiens [Laev 2017]
- (3a'S,6a'R)-5'-(1,3-benzodioxol-5-ylmethyl)-3'-(2-carboxyethyl)-7-chloro-2,4',6'-trioxo-1,2,3',3a',4',5',6',6a'-octahydro-2'H-spiro[indole-3,1'-pyrrolo[3,4-c]pyrrol[2]ium]; Homo sapiens [Laev 2017]
- (5E)-1-(furan-2-ylmethyl)-5-[(2E)-3-(furan-2-yl)prop-2-en-1-ylidene]pyrimidine-2,4,6(1H,3H,5H)-trione; Homo sapiens [Laev 2017]
- (5R)-4-hydroxy-3,5-dimethyl-5-((2S)-3-methylpent-4-en-2-yl)thiophen-2(5H)-one; Homo sapiens [Laev 2017]
- (pA)10; Homo sapiens [Beloglazova 2004]
- (pA)10*d(pT)10; Homo sapiens [Beloglazova 2004]
- (pA)11*d(pT)11; Homo sapiens [Beloglazova 2004]
- (pA)12; Homo sapiens [Beloglazova 2004]
- (pA)16; Homo sapiens [Beloglazova 2004]
- (pA)16*d(pT)16; Homo sapiens [Beloglazova 2004]
- (pA)2; Homo sapiens [Beloglazova 2004]
- (pA)3; Homo sapiens [Beloglazova 2004]
- (pA)4; Homo sapiens [Beloglazova 2004]
- (pA)4*d(pT)4; Homo sapiens [Beloglazova 2004]
- (pA)6; Homo sapiens [Beloglazova 2004]
- (pA)6*d(pT)6; Homo sapiens [Beloglazova 2004]
- (pA)8; Homo sapiens [Beloglazova 2004]
- (pA)8*d(pT)8; Homo sapiens [Beloglazova 2004]
- (pA)9; Homo sapiens [Beloglazova 2004]
- (pC)10; Homo sapiens [Beloglazova 2004]
- (pC)14; Homo sapiens [Beloglazova 2004]
- (pC)2; Homo sapiens [Beloglazova 2004]
- (pC)4; Homo sapiens [Beloglazova 2004]
- (pC)6; Homo sapiens [Beloglazova 2004]
- (pC)8; Homo sapiens [Beloglazova 2004]
- (pU)10; Homo sapiens [Beloglazova 2004]
- (pU)10*(pA)10; Homo sapiens [Beloglazova 2004]
- (pU)11; Homo sapiens [Beloglazova 2004]
- (pU)16; Homo sapiens [Beloglazova 2004]
- (pU)16*(pA)16; Homo sapiens [Beloglazova 2004]
- (pU)4; Homo sapiens [Beloglazova 2004]
- (pU)4*(pA)4; Homo sapiens [Beloglazova 2004]
- (pU)6; Homo sapiens [Beloglazova 2004]
- (pU)6*(pA)6; Homo sapiens [Beloglazova 2004]
- (pU)8; Homo sapiens [Beloglazova 2004]
- (pU)9; Homo sapiens [Beloglazova 2004]
- (pU)9*(pA)9; Homo sapiens [Beloglazova 2004]
- 1,1',6,6',7,7'-hexahydroxy-3,3'-dimethyl-5,5'-di(propan-2-yl)-2,2'-binaphthalene-8,8'-dicarbaldehyde; Homo sapiens [Laev 2017]
- 1,3-bis(1,3-benzothiazol-2-ylsulfanyl)propan-2-one; Homo sapiens [Laev 2017]
- 1,4-dihydroxy-5,8-bis([2-[(2-hydroxyethyl)amino]ethyl]amino)anthracene-9,10-dione; Homo sapiens [Laev 2017]
- 1,6,6-trimethyl-6,7,8,9-tetrahydrophenanthro[1,2-b]furan-10,11-dione; Homo sapiens [Laev 2017]
- 1-[3-[(6-chloro-2-methoxyacridin-9-yl)amino]propyl]-3-[3-(2,6-diamino-9H-purin-9-yl)propyl]guanidine; Homo sapiens [Laev 2017]
- 1-[4-[(6-chloro-2-methoxyacridin-9-yl)amino]butyl]-3-[4-(2,6-diamino-9H-purin-9-yl)butyl]guanidine; Homo sapiens [Laev 2017]
- 1-[[2-(ethylamino)ethyl]amino]-4-(hydroxymethyl)-9H-thioxanthen-9-one; Homo sapiens [Laev 2017]
- 1-[[2-(ethylamino)ethyl]amino]-4-methyl-9H-thioxanthen-9-one; Homo sapiens [Laev 2017]
- 1-amino-4-[[4-([4-chloro-6-[(4-sulfophenyl)amino]-1,3,5-triazin-2-yl]amino)phenyl]amino]-9,10-dioxo-9,10-dihydroanthracene-2-sulfonic acid; Homo sapiens [Laev 2017]
- 1-methyl-4-[(1E)-1-[2-(6-methyl[1,3]dioxolo[4,5-g]quinolin-8-yl)hydrazinylidene]ethyl]-2-phenyl-1,2-dihydro-3H-pyrazol-3-one; Homo sapiens [Laev 2017]
- 1-methyl-4-[(1E)-1-[2-(6-methyl[1,3]dioxolo[4,5-g]quinolin-8-yl)hydrazinylidene]ethyl]-2-phenyl-1,2-dihydro-3H-pyrazol-3-one (inhibitor induces time-dependent increases in the accumulation of abasic sites in cells at levels that correlate with its potency to inhibit APE-1 endonuclease excision. The inhibitor also potentiates by 5fold the toxicity of a DNA methylating agent that creates abasic sites); Homo sapiens [Srinivasan 2012]
- 10,12-dimethyl-2-(propan-2-yl)-6H-[1,3]oxazolo[4,5-g]pyrido[4,3-b]carbazol-10-ium; Homo sapiens [Laev 2017]
- 2,2'-(2-oxo-1H-benzimidazole-1,3(2H)-diyl)diacetic acid; Homo sapiens [Zawahir 2009]
- 2,2'-(3,7-dioxo-5,7-dihydro-1H,3H-benzo[1,2-c:4,5-c']difuran-1,5-diyl)diacetic acid; Homo sapiens [Zawahir 2009]
- 2,2'-[(2,5-dimethylfuran-3,4-diyl)bis(carbonylimino)]diacetic acid; Homo sapiens [Zawahir 2009]
- 2,2'-[(6-oxo-6H-benzo[c]chromene-1,3-diyl)bis(oxy)]dipropanoic acid; Homo sapiens [Zawahir 2009]
- 2,2'-[(6-phenylpyrimidine-2,4-diyl)disulfanediyl]diacetic acid; Homo sapiens [Zawahir 2009]
- 2,2'-[butane-1,4-diylbis(1H-benzimidazole-2,1-diyl)]diacetic acid; Homo sapiens [Zawahir 2009, Laev 2017]
- 2,4,9-trimethylbenzo[b][1,8]naphthyridin-5-amine; Homo sapiens [Laev 2017]
- 2,4,9-trimethylbenzo[b][1,8]naphthyridin-5-amine (i.e. Ape1 repair inhibitor 03, specific inhibitor of AP endonuclease); Homo sapiens [Bapat 2010]
- 2,4-di-tert-butylphenyl 3-chloro-1-benzothiophene-2-carboxylate; Homo sapiens [Laev 2017]
- 2,5-dihydroxy-DL-tyrosine; Homo sapiens [Laev 2017]
- 2,7-BisNP-NH; Homo sapiens [Laev 2017]
- 2,7-BisNP-NH (strong inhibition); Homo sapiens [Kotera 2015]
- 2,7-BisNP-O; Homo sapiens [Laev 2017]
- 2,7-BisNP-O (strong inhibition); Homo sapiens [Kotera 2015]
- 2-((Z)-2-oxo-3-(4-oxo-2-thioxothiazolidin-5-ylidene)indolin-1-yl)acetic acid (potent inhibitory activity); Homo sapiens [Zawahir 2009]
- 2-(2,4-dichlorophenyl)-6-nitro-4H-3,1-benzoxazin-4-one; Homo sapiens [Laev 2017]
- 2-(4-(2,5-dimethyl-1H-prryol-1-yl)phenoxy) acetic acid (i.e. Ape1 repair inhibitor 01, specific inhibitor of AP endonuclease); Homo sapiens [Bapat 2010]
- 2-(4-chlorophenyl)-4-(2'-fluorobiphenyl-4-yl)-5-methyl-1,3-thiazole; Homo sapiens [Laev 2017]
- 2-(5-((2-(2-carboxyphenyl)-1,3-dioxo)-2,3-dihydro-1H-isoindol-5-yl)carbonyl}-1,3-dioxo-2,3-dihydro-1H-isoindol-2-yl)benzoic acid (potent inhibitory activity); Homo sapiens [Zawahir 2009]
- 2-(carboxymethyl)-4-([4-[(4-carboxyphenyl)sulfanyl]phenyl]sulfonyl)benzoic acid; Homo sapiens [Laev 2017]
- 2-[(5R)-3-(naphthalen-2-yl)-5-phenyl-2,5-dihydro-1H-pyrazol-1-yl]-2-oxoethyl 5-nitrothiophene-2-carboxylate; Homo sapiens [Laev 2017]
- 2-[(5Z)-5-[1-(carboxymethyl)-2-oxo-1,2-dihydro-3H-indol-3-ylidene]-4-oxo-2-thioxo-1,3-thiazolidin-3-yl]-3-phenylpropanoic acid; Homo sapiens [Zawahir 2009]
- 2-[(Z)-(4-hydroxy-3-methylphenyl)(3-methyl-4-methylidenecyclohexa-2,5-dien-1-ylidene)methyl]benzoic acid; Homo sapiens [Laev 2017]
- 2-[5-[1-(carboxymethyl)-2-oxo-2,3-dihydro-1H-indol-3-yl]-4-oxo-2-thioxo-1,3-thiazolidin-3-yl]-3-phenylpropanoic acid; Homo sapiens [Laev 2017]
- 2-amino-3-(3-[2-amino-1-[2-(6-amino-9H-purin-9-yl)ethyl]triaz-2-en-2-ium-1-yl]propyl)-3-[3-[(6-chloro-2-methoxyacridin-9-yl)amino]propyl]triaz-1-en-2-ium; Homo sapiens [Laev 2017]
- 2-aminobenzene-1,3,5-trisulfonamide; Homo sapiens [Laev 2017]
- 2-mercaptoethanol (suppresses delta-elimination partially); Homo sapiens [Aburatani 1997]
- 2-methoxy-3-[(3-methoxybenzyl)carbamoyl]benzoic acid; Homo sapiens [Laev 2017]
- 3,3',4,4',5,5'-hexabromobiphenyl; Homo sapiens [Laev 2017]
- 3,3'-(1,3,4-thiadiazole-2,5-diyldisulfanediyl)dipropanoic acid; Homo sapiens [Zawahir 2009]
- 3,3'-(2-thioxo-1H-benzimidazole-1,3(2H)-diyl)dipropanoic acid; Homo sapiens [Zawahir 2009]
- 3,3'-[(3-carboxy-4-oxocyclohexa-2,5-dien-1-ylidene)methanediyl]bis(6-hydroxybenzoic acid); Homo sapiens [Laev 2017]
- 3,5,7-trihydroxy-2-(3,4,5-trihydroxyphenyl)-4H-chromen-4-one; Homo sapiens [Laev 2017]
- 3,6,7-trimethoxyphenanthrene-2,5-diol; Homo sapiens [Laev 2017]
- 3,8,9,10-tetrahydroxypyrano[3,2-c]isochromene-2,6-dione; Homo sapiens [Laev 2017]
- 3-((3,4-dimethylphenoxy)methyl)furan-2-carboxylic acid; Homo sapiens [Zawahir 2009]
- 3-((pyridin-2-ylthio)methyl)benzofuran-2-carboxylic acid; Homo sapiens [Zawahir 2009]
- 3-(1-(carboxymethyl)-5-(4-chlorophenyl)-1H-pyrrol-2-yl)propanoic acid (potent inhibitory activity); Homo sapiens [Zawahir 2009]
- 3-(1-(carboxymethyl)-5-(4-fluorophenyl)-1H-pyrrol-2-yl)propanoic acid (potent inhibitory activity); Homo sapiens [Zawahir 2009]
- 3-(1-(carboxymethyl)-5-(thiophen-2-yl)-1H-pyrrol-2-yl)propanoic acid (potent inhibitory activity); Homo sapiens [Zawahir 2009]
- 3-(1-(carboxymethyl)-5-p-tolyl-1H-pyrrol-2-yl)propanoic acid; Homo sapiens [Zawahir 2009]
- 3-(2-carboxyethyl)-4-hydroxyquinoline-6-carboxylic acid; Homo sapiens [Zawahir 2009]
- 3-(5-((E)-(3-(carboxymethyl)-4-oxo-2-sulfanylidene-1,3-thiazolidin-5-ylidene)methyl)furan-2-yl)benzoic acid (potent inhibitory activity); Homo sapiens [Zawahir 2009]
- 3-[(3,4-dichlorobenzyl)carbamoyl]-2-methoxybenzoic acid; Homo sapiens [Laev 2017]
- 3-[(3,4-dimethoxybenzyl)carbamoyl]-2-methoxybenzoic acid; Homo sapiens [Laev 2017]
- 3-[(3-chlorobenzyl)carbamoyl]-2-methoxybenzoic acid; Homo sapiens [Laev 2017]
- 3-[(4Z)-4-[1-(carboxymethyl)-2-oxo-1,2-dihydro-3H-indol-3-ylidene]-5-oxo-2-thioxoimidazolidin-1-yl]propanoic acid; Homo sapiens [Zawahir 2009]
- 3-[(6-amino-9H-purin-8-yl)sulfanyl]propanoic acid; Homo sapiens [Zawahir 2009]
- 3-[1-(carboxymethyl)-5-(4-chlorophenyl)-1H-pyrrol-2-yl]propanoic acid; Homo sapiens [Laev 2017]
- 3-[4-[(3aR,9bR)-9-methoxy-1,3a,4,9b-tetrahydrochromeno[3,4-c]pyrrol-2(3H)-yl]butyl]-8-phenylpyrazino[2',3':4,5]thieno[3,2-d]pyrimidine-2,4(1H,3H)-dione; Homo sapiens [Laev 2017]
- 3-[5-(2,3-dimethoxy-6-methyl-1,4-benzoquinoyl)]-2-nonyl-2-propionic acid (E3330 specifically blocking the APE1 redox but not DNA activity, an equilibrium constant (KD) of 1.6 nM is obtained for the binding of E3330 to APE1. E3330 is also shown to block the ability of APE1 to reduce NF-kappaB, thus interfering with the redox activity of APE1); Homo sapiens [Tell 2008]
- 3-[[4-(carboxymethyl)benzyl]sulfanyl]-8-methyl-5H-[1,2,4]triazino[5,6-b]indole-5-carboxylic acid; Homo sapiens [Zawahir 2009]
- 4'-(2-chloro-6-nitrophenoxy)biphenyl-4-yl 4-tert-butylbenzenesulfonate; Homo sapiens [Laev 2017]
- 4-((2-carboxyphenoxy)methyl)-2,5-dimethylfuran-3-carboxylic acid (potent inhibitory activity); Homo sapiens [Zawahir 2009]
- 4-(2,6,8-trimethylquinolin-4-ylamino)phenol (i.e. Ape1 repair inhibitor 02, specific inhibitor of AP endonuclease); Homo sapiens [Bapat 2010]
- 4-(4-(4-carboxyphenoxy)phenylsulfonyl)benzene-1,2-dioic acid; Homo sapiens [Zawahir 2009]
- 4-(4-(4-carboxyphenylsulfonyl)phenyl)sulfanylbenzene-1,2-dioic acid (potent inhibitory activity); Homo sapiens [Zawahir 2009]
- 4-(4-(4-carboxyphenylthio)phenylsulfonyl)benzene-1,2-dioic acid (potent inhibitory activity); Homo sapiens [Zawahir 2009]
- 4-([[(3-carboxy-5-methylfuran-2-yl)methyl]sulfanyl]methyl)-5-methylfuran-2-carboxylic acid; Homo sapiens [Zawahir 2009]
- 4-[(4Z)-4-([5-[4-chloro-3-(ethoxycarbonyl)phenyl]furan-2-yl]methylidene)-3-methyl-5-oxo-4,5-dihydro-1H-pyrazol-1-yl]benzoic acid; Homo sapiens [Laev 2017]
- 4-[(4Z)-4-[1-(carboxymethyl)-2-oxo-1,2-dihydro-3H-indol-3-ylidene]-5-oxo-2-thioxoimidazolidin-1-yl]butanoic acid; Homo sapiens [Zawahir 2009]
- 4-[[(2-carboxypropyl)sulfanyl]methyl]-5-methylfuran-2-carboxylic acid; Homo sapiens [Zawahir 2009]
- 4-[dihydroxy(oxido)-lamba5-stibanyl]-2-nitrobenzoic acid; Homo sapiens [Laev 2017]
- 4-[methyl(nitroso)amino]benzene-1,2-diol; Homo sapiens [Laev 2017]
- 4-benzyl-1-(3-[[(3-nitrophenyl)sulfonyl]amino]quinoxalin-2-yl)pyridinium; Homo sapiens [Laev 2017]
- 4-chloromercuribenzoate (complete inhibition at 1 mM); Bacillus subtilis, Desulfotomaculum nigrificans [Grafstrom 1982a, Sako 1984, Sako 1980]
- 4-chloromercuribenzoate (complete inhibition at 2 mM); Bacillus subtilis [Inoue 1978]
- 5,11-dimethyl-6H-pyrido[4,3-b]carbazol-9-amine; Homo sapiens [Laev 2017]
- 5,5'-[ethane-1,2-diylbis(sulfanediylmethanediyl)]bis(2-methylfuran-3-carboxylic acid); Homo sapiens [Laev 2017]
- 5,5'-[methanediylbis(sulfanediylmethanediyl)]bis(2-methylfuran-3-carboxylic acid); Homo sapiens [Zawahir 2009]
- 5,7-dihydroxy-3-(4-hydroxyphenyl)-4H-chromen-4-one; Homo sapiens [Laev 2017]
- 5-(((tetrahydrofuran-2-yl)methylthio)methyl)-2-methylfuran-3-carboxylic acid; Homo sapiens [Zawahir 2009]
- 5-([[(4-carboxy-5-methylfuran-2-yl)methyl]sulfanyl]methyl)-3-methylfuran-2-carboxylic acid; Homo sapiens [Zawahir 2009]
- 5-(acetylamino)-2-[(E)-2-(4-isothiocyanato-3-sulfophenyl)ethenyl]benzenesulfonic acid (non-preferred name); Homo sapiens [Laev 2017]
- 5-(acetylamino)-2-[2-(4-isothiocyanato-3-sulfophenyl)ethenyl] benzenesulfonic acid (shows no cytotoxicity in MCF10A cells); Homo sapiens [Guerreiro 2016]
- 5-(hydroxymethyl)furan-2-carbaldehyde; Homo sapiens [Laev 2017]
- 5-[(E)-2-(4-hydroxyphenyl)ethenyl]benzene-1,3-diol; Homo sapiens [Laev 2017]
- 5-[4-[(6-hydroxy-2,5,7,8-tetramethyl-3,4-dihydro-2H-chromen-2-yl)methoxy]benzyl]-1,3-thiazolidine-2,4-dione; Homo sapiens [Laev 2017]
- 6-amino-4-hydroxy-5-[(4-nitro-2-sulfophenyl)azo]-2-naphtalenesulfonic acid (shows no cytotoxicity in MCF10A cells); Homo sapiens [Guerreiro 2016]
- 6-amino-4-hydroxy-5-[(E)-(4-nitro-2-sulfophenyl)diazenyl]naphthalene-2-sulfonic acid; Homo sapiens [Laev 2017]
- 6-amino-5-[(4-amino-2-sulfophenyl)azo]-4-hydroxy-2-naphtalenesulfonic acid (shows no cytotoxicity in MCF10A cells); Homo sapiens [Guerreiro 2016]
- 6-amino-5-[(E)-(4-amino-2-sulfophenyl)diazenyl]-4-hydroxynaphthalene-2-sulfonic acid; Homo sapiens [Laev 2017]
- 6-hydroxy-DL-DOPA (complete inhibition at 0.1 mM); Homo sapiens [Simeonov 2009]
- 7-chloro-2-(2-fluorophenyl)-4H-3,1-benzoxazin-4-one; Homo sapiens [Laev 2017]
- 7-hydroxy-3-(4-hydroxyphenyl)-4H-chromen-4-one; Homo sapiens [Laev 2017]
- 7-nitro-1H-indole 2-carboxylic acid (CRT0044876, binds to the active site of APE/Ref-1 and effectively inhibits its AP endonuclease, 3'-phosphodiesterase and 3'-phosphatase activities at low micromolar concentrations); Homo sapiens [Yang 2008]
- 7-nitro-1H-indole-2-carboxylic acid; Homo sapiens [Laev 2017]
- 7-nitro-1H-indole-2-carboxylic acid (CRT0044876); Homo sapiens [Wu 2010]
- 7-nitro-1H-indole-2-carboxylic acid (CRT0044876, a direct inhibitor of the DNA repair activity of APE1); Homo sapiens [Guerreiro 2016]
- 8-[(2E)-2-(1,3-benzodioxol-5-ylmethylidene)hydrazinyl]-6-methyl[1,3]dioxolo[4,5-g]quinoline; Homo sapiens [Laev 2017]
- 8-[(2E)-2-(3-methoxybenzylidene)hydrazinyl]-6-methyl[1,3]dioxolo[4,5-g]quinoline (inhibitor induces time-dependent increases in the accumulation of abasic sites in cells at levels that correlate with its potency to inhibit APE-1 endonuclease excision. The inhibitor also potentiates by 5fold the toxicity of a DNA methylating agent that creates abasic sites); Homo sapiens [Srinivasan 2012]
- 8-[(2E)-2-[(9-ethyl-9H-carbazol-3-yl)methylidene]hydrazinyl]-6-methyl[1,3]dioxolo[4,5-g]quinoline; Homo sapiens [Laev 2017]
- 8-[(2E)-2-[(9-ethyl-9H-carbazol-3-yl)methylidene]hydrazinyl]-6-methyl[1,3]dioxolo[4,5-g]quinoline (inhibitor induces time-dependent increases in the accumulation of abasic sites in cells at levels that correlate with its potency to inhibit APE-1 endonuclease excision. The inhibitor also potentiates by 5fold the toxicity of a DNA methylating agent that creates abasic sites); Homo sapiens [Srinivasan 2012]
- 8-[3-(2-chloro-10H-phenothiazin-10-yl)propyl]-1-thia-4,8-diazaspiro[4.5]decan-3-one; Homo sapiens [Laev 2017]
- [(3Z)-3-(3-[[(2-hydroxyphenyl)carbonyl]amino]-4-oxo-2-thioxo-1,3-thiazolidin-5-ylidene)-2-oxo-2,3-dihydro-1H-indol-1-yl]acetic acid; Homo sapiens [Zawahir 2009]
- [(3Z)-3-[3-(4-bromophenyl)-4-oxo-2-thioxo-1,3-thiazolidin-5-ylidene]-2-oxo-2,3-dihydro-1H-indol-1-yl]acetic acid; Homo sapiens [Zawahir 2009]
- [(5Z)-5-[1-(carboxymethyl)-2-oxo-1,2-dihydro-3H-indol-3-ylidene]-4-oxo-2-thioxo-1,3-thiazolidin-3-yl]acetic acid; Homo sapiens [Zawahir 2009]
- [4-(2,5-dimethyl-1H-pyrrol-1-yl)phenoxy]acetic acid; Homo sapiens [Laev 2017]
- A1NI2-A3NI1; Homo sapiens [Bapat 2010]
- Acridine dimers (with a spermidine linker); Micrococcus luteus [Malvy 1990]
- adenine (50% inhibition at 0.2 mM); Bos taurus [Henner 1987]
- AMP; Rattus norvegicus, Homo sapiens [Kim 1993, Beloglazova 2004]
- ATCA (strong inhibition); Homo sapiens [Kotera 2015]
- ATP; Pyrococcus abyssi [Hecker 2007]
- ATP (in presence of 1 mM Mg2+, Ape1 incision activity is inhibited at higher ATP concentrations (2-5 mM). Depending on the relative concentration of Mg2+, ATP can have both inhibitory and stimulatory consequences on Ape1 incision capacity); Homo sapiens [Berquist 2008]
- aurintricarboxylic acid (potent inhibitor of APE1); Homo sapiens [Simeonov 2009]
- beta-mercaptoethanol (complete inhibition at 10 mM and higher); African swine fever virus [Redrejo-Rodriguez 2009]
- biphenyl-4,4'-diyl bis(3,4-dichlorobenzenesulfonate); Homo sapiens [Laev 2017]
- Ca2+ (39% inhibition at 10 mM); Geobacillus stearothermophilus [Bibor 1978]
- Ca2+ (5-10 mM, inhibitory); Triticum aestivum [Joldybayeva 2014]
- Ca2+ (50% activity at 40 mM); Streptococcus mutans [Hahn 1999]
- Ca2+ (50% inhibition at 5-10 mM); Homo sapiens [Ikeda 1998]
- Ca2+ (Ca2+ cause a complete loss of catalytic activity of APE1 with retention of binding potential); Homo sapiens [Miroshnikova 2016]
- Ca2+ (complete inhibition at 2 mM); Mus musculus [Nes 1980b]
- Ca2+ (higher concentrations of Mn2+ (10-20 mM) result in a strong decrease in the HpXth-catalyzed AP site cleavage); Helicobacter pylori [Turgimbayeva 2018]
- Cd2+ (inhibits the enzyme to a variable degree in the cell extract); Homo sapiens [Dyrkheeva 2016]
- ceftriaxone sodium; Homo sapiens [Simeonov 2009]
- cephapirin sodium; Homo sapiens [Simeonov 2009]
- CMP; Homo sapiens [Beloglazova 2004]
- Co2+ (86% inhibition at 10 mM); Geobacillus stearothermophilus [Bibor 1978]
- CRT0044876 (weak inhibition); Homo sapiens [Kotera 2015]
- Cu2+ (90% inhibition at 10 mM); Geobacillus stearothermophilus [Bibor 1978]
- Cu2+ (Cu2+ ions abrogate the DNA binding ability of APE1, possibly, due to a strong interaction with DNA bases and the sugar-phosphate backbone); Homo sapiens [Miroshnikova 2016]
- Cu2+ (activates at 0.01 mM, inhibits at 0.1 mM); Helicobacter pylori [Turgimbayeva 2018]
- cycloheximide (treatment decreases APEX1 protein levels as compared with untreated mouse hepatocytes); Mus musculus [Tomasi 2009]
- d(p((3-hydroxytetrahydrofuran-2-yl)methyl phosphate)); Homo sapiens [Beloglazova 2004]
- d(p(2,3-dihydroxy-5-oxopentyl phosphate)); Homo sapiens [Beloglazova 2004]
- d(pA)10; Homo sapiens [Beloglazova 2004]
- d(pA)10*d(pT)10; Homo sapiens [Beloglazova 2004]
- d(pA)12; Homo sapiens [Beloglazova 2004]
- d(pA)12*d(pT)12; Homo sapiens [Beloglazova 2004]
- d(pA)14; Homo sapiens [Beloglazova 2004]
- d(pA)14*d(pT)14; Homo sapiens [Beloglazova 2004]
- d(pA)16; Homo sapiens [Beloglazova 2004]
- d(pA)16*d(pT)16; Homo sapiens [Beloglazova 2004]
- d(pA)2; Homo sapiens [Beloglazova 2004]
- d(pA)2*d(pT)2; Homo sapiens [Beloglazova 2004]
- d(pA)20*(pT)20; Homo sapiens [Beloglazova 2004]
- d(pA)4; Homo sapiens [Beloglazova 2004]
- d(pA)4*d(pT)4; Homo sapiens [Beloglazova 2004]
- d(pA)6; Homo sapiens [Beloglazova 2004]
- d(pA)6*d(pT)6; Homo sapiens [Beloglazova 2004]
- d(pA)8; Homo sapiens [Beloglazova 2004]
- d(pA)8*d(pT)8; Homo sapiens [Beloglazova 2004]
- d(pC)10; Homo sapiens [Beloglazova 2004]
- d(pC)11; Homo sapiens [Beloglazova 2004]
- d(pC)13; Homo sapiens [Beloglazova 2004]
- d(pC)2; Homo sapiens [Beloglazova 2004]
- d(pC)3; Homo sapiens [Beloglazova 2004]
- d(pC)5; Homo sapiens [Beloglazova 2004]
- d(pC)7; Homo sapiens [Beloglazova 2004]
- d(pC)9; Homo sapiens [Beloglazova 2004]

References:
[Grafstrom 1982a] Grafstrom, R.H.; Park, L.; Grossman, L. Enzymatic repair of pyrimidine dimer-containing DNA. A 5' dimer DNA glycosylase: 3'-apyrimidinic endonuclease mechanism from Micrococcus luteus (1982), J. Biol. Chem., 257, 13465-13474.
[Thibodeau 1980a] Thibodeau, L.; Bricteux, S.; Verly, W.G. Purification and properties of the major apurinic/apyrimidinic endodeoxyribonuclease of rat-liver chromatin (1980), Eur. J. Biochem., 110, 379-385.
[Sako 1984] Sako, Y.; Uchida, A.; Kadota, H. Isolation and characterization of an apurinic endodeoxyribonuclease from the anaerobic thermophile Desulfotomaculum nigrificans (1984), J. Gen. Microbiol., 130, 1525-1534.
[Bibor 1978] Bibor, V.; Verly, W.G. Purification and properties of endonuclease specific for apurinic sites of Bacillus stearothermophilus (1978), J. Biol. Chem., 253, 850-855.
[Inoue 1978] Inoue, T.; Kada, T. Purification and properties of a Bacillus subtilis endonuclease specific for apurinic sites in DNA (1978), J. Biol. Chem., 253, 8559-8563.
[Katcher 1983] Katcher, H.L.; Wallace, S.S. Characterization of Escherichia coli x-ray endonuclease, endonulease II (1983), Biochemistry, 22, 4071-4081.
[Sako 1980] Sako, Y.; Uchida, A.; Kadota, H. Isolation Isolation and characterization of a magnesium-deoendebt apurinic sites specific endodeoxyribonuclease from BAcillus subtilis (1980), Agric. Biol. Chem., 44, 567-574.
[Nes 1980b] Nes, I.F. Purification and characterization of an endonuclease specific for sites in DNA from a permanently established mouse palsmocytoma cell line (1980), Nucleic Acids Res., 8, 1575-1589.
[Henner 1987] Henner, W.D.; Kiker, N.P.; Jorgensen, T.J.; Munck, J.N. Purification and amino-terminal amino acid sequence of an apurinic/apyrimidinic endonuclease from calf thymus (1987), Nucleic Acids Res., 15, 5529-5544.
[Kim 1993] Kim, Y.S.; Oh, S.H. Purification and some properties of apurinic/apyrimidinic DNA endonucleases in rat liver (1993), Int. J. Biochem., 25, 1925-1933.
[Malvy 1990] Malvy, C.; Pierre, J.; Lefrancois, M.; Markovits, J.; Garbay, C.; Roques, B. Low concentrations of acridine dimers ihibit Microsoccus AP endonuclease through interaction with apurinic sites in DNA (1990), Chem. Biol. Interact., 73, 249-260.
[Aburatani 1997] Aburatani, H.; Hippo, Y.; Ishida, T.; Takashima, R.; Matsuba, C.; Kodama, T.; Takao, M.; Yasui, A.; Yamamoto, K.; Asano, M. Cloning and characterization of mammalian 8-hydroxyguanine-specific DNA glycosylase/apurinic, apyrimidinic lyase, a functional mutM homologue (1997), Cancer Res., 57, 2151-2156.
[Eide 2001] Eide, L.; Luna, L.; Gustad, E.C.; Henderson, P.T.; Essigmann, J.M.; Demple, B.; Seeberg, E. Human endonuclease III acts preferentially on DNA damage opposite guanine residues in DNA (2001), Biochemistry, 40, 6653-6659.
[Hahn 1999] Hahn, K.; Faustoferri, R.C.; Quivey, R.G., Jr. Induction of an AP endonuclease activity in Streptococcus mutans during growth at low pH (1999), Mol. Microbiol., 31, 1489-1498.
[Ikeda 1998] Ikeda, S.; Biswas, T.; Roy, R.; Izumi, T.; Boldogh, I.; Kurosky, A.; Sarker, A.H.; Seki, S.; Mitra, S. Purification and characterization of human NTH1, a homolog of Escherichia coli endonuclease III. Direct identification of Lys-212 as the active nucleophilic residue (1998), J. Biol. Chem., 273, 21585-21593.
[Marenstein 2003] Marenstein, D.R.; Chan, M.K.; Altamirano, A.; Basu, A.K.; Boorstein, R.J.; Cunningham, R.P.; Teebor, G.W. Substrate specificity of human endonuclease III (hNTH1). Effect of human APE1 on hNTH1 activity (2003), J. Biol. Chem., 278, 9005-9012.
[Marenstein 2004] Marenstein, D.R.; Wilson, D.M., 3rd; Teebor, G.W. Human AP endonuclease (APE1) demonstrates endonucleolytic activity against AP sites in single-stranded DNA (2004), DNA Repair, 3, 527-533.
[Beloglazova 2004] Beloglazova, N.G.; Kirpota, O.O.; Starostin, K.V.; Ishchenko, A.A.; Yamkovoy, V.I.; Zharkov, D.O.; Douglas, K.T.; Nevinsky, G.A. Thermodynamic, kinetic and structural basis for recognition and repair of abasic sites in DNA by apurinic/apyrimidinic endonuclease from human placenta (2004), Nucleic Acids Res., 32, 5134-5146.
[Yang 2007] Yang, B.; Chen, K.; Zhang, C.; Huang, S.; Zhang, H. Virion-associated uracil DNA glycosylase-2 and apurinic/apyrimidinic endonuclease are involved in the degradation of APOBEC3G-edited nascent HIV-1 DNA (2007), J. Biol. Chem., 282, 11667-11675.
[OHara 2006] OHara, A.M.; Bhattacharyya, A.; Mifflin, R.C.; Smith, M.F.; Ryan, K.A.; Scott, K.G.; Naganuma, M.; Casola, A.; Izumi, T.; Mitra, S.; Ernst, P.B.; Crowe, S.E. Interleukin-8 induction by Helicobacter pylori in gastric epithelial cells is dependent on apurinic/apyrimidinic endonuclease-1/redox factor-1 (2006), J. Immunol., 177, 7990-7999.
[Hecker 2007] Hecker, A.; Leulliot, N.; Gadelle, D.; Graille, M.; Justome, A.; Dorlet, P.; Brochier, C.; Quevillon-Cheruel, S.; Le Cam, E.; van Tilbeurgh, H.; Forterre, P. An archaeal orthologue of the universal protein Kae1 is an iron metalloprotein which exhibits atypical DNA-binding properties and apurinic-endonuclease activity in vitro (2007), Nucleic Acids Res., 35, 6042-6051.
[Yuk 2008] Yuk, J.M.; Yang, C.S.; Shin, D.M.; Kim, K.K.; Lee, S.K.; Song, Y.J.; Lee, H.M.; Cho, C.H.; Jeon, B.H.; Jo, E.K. A Dual Regulatory Role of Apurinic/apyrimidinic Endonuclease 1/Redox Factor-1 in HMGB1-induced Inflammatory Responses (2008), Antioxid. Redox Signal., 11, 575-587.
[Tell 2008] Tell, G.; Quadrifoglio, F.; Tiribelli, C.; Kelley, M.R. The Many Functions of APE1/Ref-1: Not Only a DNA Repair Enzyme (2008), Antioxid. Redox Signal., 11, 601-619.
[Yang 2008] Yang, S.; Meyskens, F.L. Apurinic/apyrimidinic endonuclease /redox effector factor-1 (APE/Ref-1) a unique target for the prevention and treatment of human melanoma (2008), Antioxid. Redox Signal., 11, 639-650.
[Jiang 2008] Jiang, Y.; Guo, C.; Vasko, M.R.; Kelley, M.R. Implications of apurinic/apyrimidinic endonuclease in reactive oxygen signaling response after cisplatin treatment of dorsal root ganglion neurons (2008), Cancer Res., 68, 6425-6434.
[Tomasi 2009] Tomasi, M.L.; Iglesias-Ara, A.; Yang, H.; Ramani, K.; Feo, F.; Pascale, M.R.; Luz Martinez-Chantar, M.; Mato, J.M.; Lu, S.C. S-adenosylmethionine regulates apurinic/apyrimidinic endonuclease 1 stability: implication in hepatocarcinogenesis (2009), Gastroenterology, 136, 1025-1036.
[Zawahir 2009] Zawahir, Z.; Dayam, R.; Deng, J.; Pereira, C.; Neamati, N. Pharmacophore guided discovery of small-molecule human apurinic/apyrimidinic endonuclease 1 inhibitors (2009), J. Med. Chem., 52, 20-32.
[Berquist 2008] Berquist, B.R.; McNeill, D.R.; Wilson, D.M. Characterization of abasic endonuclease activity of human Ape1 on alternative substrates, as well as effects of ATP and sequence context on AP site incision (2008), J. Mol. Biol., 379, 17-27.
[Bapat 2010] Bapat, A.; Glass, L.S.; Luo, M.; Fishel, M.L.; Long, E.C.; Georgiadis, M.M.; Kelley, M.R. Novel small molecule inhibitor of Ape1 endonuclease blocks proliferation and reduces viability of glioblastoma cells (2010), J. Pharmacol. Exp. Ther., 334, 988-998.
[Curtis 2009] Curtis, C.D.; Thorngren, D.L.; Ziegler, Y.S.; Sarkeshik, A.; Yates, J.R.; Nardulli, A.M. Apurinic/apyrimidinic endonuclease 1 alters estrogen receptor activity and estrogen-responsive gene expression (2009), Mol. Endocrinol., 23, 1346-1359.
[Wu 2010] Wu, H.H.; Cheng, Y.W.; Chang, J.T.; Wu, T.C.; Liu, W.S.; Chen, C.Y.; Lee, H. Subcellular localization of apurinic endonuclease 1 promotes lung tumor aggressiveness via NF-kappaB activation (2010), Oncogene, 29, 4330-4340.
[Simeonov 2009] Simeonov, A.; Kulkarni, A.; Dorjsuren, D.; Jadhav, A.; Shen, M.; McNeill, D.R.; Austin, C.P.; Wilson, D.M. Identification and characterization of inhibitors of human apurinic/apyrimidinic endonuclease APE1 (2009), PLoS ONE, 4, e5740.
[Redrejo-Rodriguez 2009] Redrejo-Rodriguez, M.; Ishchenko, A.A.; Saparbaev, M.K.; Salas, M.L.; Salas, J. African swine fever virus AP endonuclease is a redox-sensitive enzyme that repairs alkylating and oxidative damage to DNA (2009), Virology, 390, 102-109.
[Srinivasan 2012] Srinivasan, A.; Wang, L.; Cline, C.J.; Xie, Z.; Sobol, R.W.; Xie, X.Q.; Gold, B. Identification and characterization of human apurinic/apyrimidinic endonuclease-1 inhibitors (2012), Biochemistry, 51, 6246-6259.
[Broxson 2014] Broxson, C.; Hayner, J.N.; Beckett, J.; Bloom, L.B.; Tornaletti, S. Human AP endonuclease inefficiently removes abasic sites within G4 structures compared to duplex DNA (2014), Nucleic Acids Res., 42, 7708-7719.
[Joldybayeva 2014] Joldybayeva, B.; Prorok, P.; Grin, I.R.; Zharkov, D.O.; Ishenko, A.A.; Tudek, B.; Bissenbaev, A.K.; Saparbaev, M. Cloning and characterization of a wheat homologue of apurinic/apyrimidinic endonuclease Ape1L (2014), PLoS ONE, 9, e92963.
[Dyrkheeva 2016] Dyrkheeva, N.S.; Lebedeva, N.A.; Lavrik, O.I. AP endonuclease 1 as a key enzyme in repair of apurinic/apyrimidinic sites (2016), Biochemistry (Moscow), 81, 951-967 .
[Laev 2017] Laev, S.S.; Salakhutdinov, N.F.; Lavrik, O.I. Inhibitors of nuclease and redox activity of apurinic/apyrimidinic endonuclease 1/redox effector factor 1 (APE1/Ref-1) (2017), Bioorg. Med. Chem., 25, 2531-2544 .
[Guerreiro 2016] Guerreiro, P.S.; Estacio, S.G.; Antunes, F.; Fernandes, A.S.; Pinheiro, P.F.; Costa, J.G.; Castro, M.; Miranda, J.P.; Guedes, R.C.; Oliveira, N.G. Structure-based virtual screening toward the discovery of novel inhibitors of the DNA repair activity of the human apurinic/apyrimidinic endonuclease 1 (2016), Chem. Biol. Drug Des., 88, 915-925 .
[Kotera 2015] Kotera, N.; Poyer, F.; Granzhan, A.; Teulade-Fichou, M.P. Efficient inhibition of human AP endonuclease 1 (APE1) via substrate masking by abasic site-binding macrocyclic ligands (2015), Chem. Commun. (Camb.), 51, 15948-15951 .
[Kladova 2018] Kladova, O.A.; Bazlekowa-Karaban, M.; Baconnais, S.; Pietrement, O.; Ishchenko, A.A.; Matkarimov, B.T.; Iakovlev, D.A.; Vasenko, A.; Fedorova, O.S.; Le Cam, E.; Tudek, B.; Kuznetsov, N.A.; Saparbaev, M. The role of the N-terminal domain of human apurinic/apyrimidinic endonuclease 1, APE1, in DNA glycosylase stimulation (2018), DNA Repair, 64, 10-25 .
[Miroshnikova 2016] Miroshnikova, A.D.; Kuznetsova, A.A.; Vorobjev, Y.N.; Kuznetsov, N.A.; Fedorova, O.S. Effects of mono- and divalent metal ions on DNA binding and catalysis of human apurinic/apyrimidinic endonuclease 1 (2016), Mol. Biosyst., 12, 1527-1539 .
[Kuznetsov 2016] Kuznetsov, N.A.; Kupryushkin, M.S.; Abramova, T.V.; Kuznetsova, A.A.; Miroshnikova, A.D.; Stetsenko, D.A.; Pyshnyi, D.V.; Fedorova, O.S. New oligonucleotide derivatives as unreactive substrate analogues and potential inhibitors of human apurinic/apyrimidinic endonuclease APE1 (2016), Mol. Biosyst., 12, 67-75 .
[Kuznetsova 2018a] Kuznetsova, A.A.; Fedorova, O.S.; Kuznetsov, N.A. Kinetic features of 30-50 exonuclease activity of human AP-endonuclease APE1 (2018), Molecules, 23, E2101 .
[Turgimbayeva 2018] Turgimbayeva, A.; Abeldenov, S.; Zharkov, D.O.; Ishchenko, A.A.; Ramankulov, Y.; Saparbaev, M.; Khassenov, B. Characterization of biochemical properties of an apurinic/apyrimidinic endonuclease from Helicobacter pylori (2018), PLoS ONE, 13, e0202232 .